SEED subsystem: DNA replication, archaeal

Sketch of steps in DNA replication:

ORC/CDC6 protein binds at origin of replication
MCM protein is recuited to site, forming a hexameric ring around DNA strand
MCM unwinds DNA
Primase synthesizes RNA primer
Replication factor C binds and recruits PCNA
PCNA makes a "sliding clamp" for DNA polymerase
DNA polymerase synthesizes new strand

RNase H removes primers
RNA ligase seals nicks